# Citrate synthase (gltA, b0720, UniProt P0ABH7)

Organism: Escherichia coli K-12 MG1655
EC: 2.3.3.16
General function: Involved in transferase activity, transferring acyl groups, acyl groups converted into alkyl on transfer
Specific function: Acetyl-CoA + H(2)O + oxaloacetate = citrate + CoA

## Metabolites
Acetyl-CoA; Citric acid; Coenzyme A; Hydrogen ion; Oxalacetic acid; Water

## Gene Ontology
Component: cell part; cytoplasm; intracellular part
Function: catalytic activity; citrate (Si)-synthase activity; transferase activity; transferase activity, transferring acyl groups; transferase activity, transferring acyl groups, acyl groups converted into alkyl on transfer
Process: acetyl-CoA catabolic process; acetyl-CoA metabolic process; carbohydrate metabolic process; cellular carbohydrate metabolic process; cellular metabolic process; coenzyme metabolic process; cofactor metabolic process; metabolic process; primary metabolic process; tricarboxylic acid cycle

## References
PMID 6380576, PMID 9278503, PMID 1939121, PMID 16738553, PMID 7730298, PMID 6343122, PMID 3514304, PMID 8905232, PMID 3309132, PMID 6383359, PMID 18723842